A compound

Properties:
* Formula: C27H48O2
* Exact mass: 404.3654
* Mol weight: 404.6688

Reactions:
* 5,6beta-Epoxy-5beta-cholestane + H2O <=> this compound (R04791, EC 3.3.2.-)
* 5,6alpha-Epoxy-5alpha-cholestane + H2O <=> this compound (R04794, EC 3.3.2.-)

Name of this compound: 5alpha-Cholestan-5alpha,6beta-diol
KEGG compound C05424

Cross-references:
* PubChem: 7788
* NIKKAJI: J2.755.871B
